Metabolic and mechanical processes in the ageing heart
The Human Cardiac “Age‐OME”: Age‐Specific Changes in Myocardial Molecular Expression. Cassandra Malecki, et al. Aging Cell. 2025 Nov;24(11). PMC12610413, F5

Metabolic and mechanical processes in the ageing heart. (a) Core metabolic and mechanical network interlinking the TCA cycle, aerobic glycolysis, and oxidative phosphorylation with the contractile machinery and calcium signalling. The analytes are coloured based on the log2 (older/younger). The analytes with aquamarine borders are the leading edges of the omics Set Enrichment Analyses (omics SEA). (b) Omics SEA. The enriched pathways with P fdr < 0.05 are highlighted, and the bars are proportional to the P val of each pathway. (c) PCr/ATP ratio. (d) Dysregulation of β‐oxidation detected via omics SEA

Text mining of the figure suggests these Homo sapiens genes: SLC2A1, HK1, GPI, ALDOA, PFKM, GAPDH, PGK1, PGAM2, PKM, ENO1, LDHA, TPI1, PHGDH, SHMT1, ACO2, MYH6, MYL2, MYH7, ACTN2, MYH7B, ACTC1, MYL3, CIT, CS, MYBPC3, TPM1, TNNC1, IDH3A, MDH2, IDH2, IDH3B, IDH3G, MAL, ATP2A2, SUCLG1, RYR2, SUCLA2, FH, OGDH, DLST, CACNA1C, HP, SUCLG2, SDHA, SDHB, CALM1, SDHC, KCNQ1, KCNE1, SDHD, ATP2B1, SLC8A1, YAP1, SEA
